Dimethylallyl diphosphate biosynthesis in Cutibacterium acnes (strain DSM 16379 / KPA171202) (Propionibacterium acnes)

Class: Isoprenoid biosynthesis

Sub-pathway: dimethylallyl diphosphate from (2E)-4-hydroxy-3-methylbutenyl diphosphate
Step 1 of 1: 4-hydroxy-3-methylbut-2-enyl diphosphate reductase, gene ispH (PPA0572), UniProt Q6AA89, EC 1.17.7.4
  isopentenyl diphosphate + 2 oxidized [2Fe-2S]-[ferredoxin] + H2O = (2E)-4-hydroxy-3-methylbut-2-enyl diphosphate + 2 reduced [2Fe-2S]-[ferredoxin] + 2 H(+) [RHEA:24488]
  dimethylallyl diphosphate + 2 oxidized [2Fe-2S]-[ferredoxin] + H2O = (2E)-4-hydroxy-3-methylbut-2-enyl diphosphate + 2 reduced [2Fe-2S]-[ferredoxin] + 2 H(+) [RHEA:24825]
  Cofactors: [4Fe-4S] cluster
  Function: Catalyzes the conversion of 1-hydroxy-2-methyl-2-(E)-butenyl 4-diphosphate (HMBPP) into a mixture of isopentenyl diphosphate (IPP) and dimethylallyl diphosphate (DMAPP). Acts in the terminal step of the DOXP/MEP pathway for isoprenoid precursor biosynthesis.
  Evidence for the pathway: by sequence model

Sub-pathway: dimethylallyl diphosphate from isopentenyl diphosphate
Step 1 of 1: Isopentenyl-diphosphate Delta-isomerase, gene idi (PPA2115), UniProt Q6A5Z1, EC 5.3.3.2
  isopentenyl diphosphate = dimethylallyl diphosphate [RHEA:23284]
  Cofactors: Mg(2+), Mn(2+)
  Location: Cytoplasm
  Function: Catalyzes the 1,3-allylic rearrangement of the homoallylic substrate isopentenyl (IPP) to its highly electrophilic allylic isomer, dimethylallyl diphosphate (DMAPP).
  Evidence for the pathway: by sequence model
